MNXR199974: reaction in the MetaNetX namespace

Reaction: diphosphate (MNXM11) + microcin C intermediate 3 (MNXM1559856) = microcin C intermediate 2 (MNXM1559855) + ATP (MNXM3)
Mass and charge balanced.
Compounds:
- diphosphate (MNXM11; chebi:33019), HO7P2, charge -3, SMILES [H]OP(=O)([O-])OP(=O)([O-])[O-]
- microcin C intermediate 3 (MNXM1559856; metacycM:CPD-25927), C39H60N17O17PS, charge 0, SMILES CSCC[C@H](NC=O)C(=O)N[C@@H](CCCNC(N)=[NH2+])C(=O)N[C@H](C(=O)NCC(=O)N[C@@H](CC(N)=O)C(=O)N[C@@H](C)C(=O)NC1CC(=O)N(P(=O)([O-])OC[C@H]2O[C@@H](N3C=NC4=C(N)N=CN=C43)[C@H](O)[C@@H]2O)C1=O)[C@@H](C)O
- microcin C intermediate 2 (MNXM1559855; metacycM:CPD-25926), C29H49N12O11S, charge 1, SMILES CSCC[C@H](NC=O)C(=O)N[C@@H](CCCNC(N)=[NH2+])C(=O)N[C@H](C(=O)NCC(=O)N[C@@H](CC(N)=O)C(=O)N[C@@H](C)C(=O)NC1CC(=O)NC1=O)[C@@H](C)O
- ATP (MNXM3; chebi:30616), C10H12N5O13P3, charge -4, SMILES NC1=NC=NC2=C1N=CN2[C@@H]1O[C@H](COP(=O)([O-])OP(=O)([O-])OP(=O)([O-])[O-])[C@@H](O)[C@H]1O

The same reaction in each source database:
- MetaCyc RXN-23326: ATP + microcin C intermediate 2 => microcin C intermediate 3 + diphosphate
